hdr (ZFIN:ZDB-GENE-030826-5)
Organism: Danio rerio
Type: Gene Ontology causal activity model

Annotated activities:
- hdr acts causally upstream of or within positive regulation of endopeptidase activity [mutant phenotype: PMID 16413388]
- hdr acts causally upstream of or within positive regulation of apoptotic process [direct assay: PMID 16888647]
Other statements:
- hdr (located in plasma membrane) [direct assay: PMID 10934476]